A lipid-related gene of Rattus norvegicus (LIPID MAPS Proteome Database).

Summary: binds prostaglandin E2; plays a role in G-protein coupled receptor signaling and Ca2+ mobilization [RGD, Feb 2006]
Function: Receptor for prostaglandin E2 (PGE2). The activity of this receptor is mediated by G(q) proteins which activate a phosphatidylinositol-calcium second messenger system. May play a role as an important modulator of renal function (By similarity). Implicated the smooth muscle contractile response to PGE2 in various tissues. Isoform 1 and isoform 2 have identical ligand binding properties, but isoform 2 lacks coupling to calcium mobilization and may therefore attenuate the action of PGE2 on tissues
Ptm: Phosphorylated
Similarity: Belongs to the G-protein coupled receptor 1 family
Subcellular Location: Cell membrane; Multi-pass membrane protein.
Tissue Specificity: Highly abundant in kidney and lung. Found in a lesser extent in spleen, colon, and thymus. Also expressed in uterine myometrium and endometrium.
KEGG pathways: Calcium signaling pathway; Neuroactive ligand-receptor interaction
Reactome pathways: Class A/1 (Rhodopsin-like receptors); Eicosanoid ligand-binding receptors; G alpha (q) signalling events; Gastrin-CREB signalling pathway via PKC and MAPK; GPCR downstream signaling; GPCR ligand binding; Prostanoid ligand receptors; Signaling by GPCR; Signal Transduction
GO function: prostaglandin E receptor activity (IDA)
GO process: response to lipopolysaccharide (IEA)
GO component: integral component of membrane (IEA); plasma membrane (IEA)
Domains: G protein-coupled receptor, rhodopsin-like; GPCR, rhodopsin-like, 7TM; Prostaglandin DP receptor; Prostanoid EP1 receptor; Prostanoid receptor

The entry described above is Ptger1, prostaglandin E receptor 1 (subtype EP1) (Rattus norvegicus).